Mpig6b (MGI:MGI:2146995)
Organism: Mus musculus
Type: Gene Ontology causal activity model

Annotated activities:
- Mpig6b acts causally upstream of or within blood coagulation [mutant phenotype: PMID 23112346]
- Mpig6b acts causally upstream of or within megakaryocyte development [mutant phenotype: PMID 23112346]
- Mpig6b acts causally upstream of or within platelet formation [genetic interaction: PMID 23509158]
- Mpig6b acts causally upstream of or within integrin-mediated signaling pathway (occurs in megakaryocyte) [mutant phenotype: PMID 23112346]